Redox regulation of the PI3K/Akt signaling pathway
Redox Regulation of Cell Survival. Dunyaporn Trachootham, et al. Antioxid Redox Signal. 2008 Aug;10(8):1343-1374. PMC2932530, F9

Redox regulation of the PI3K/Akt signaling pathway. PI3K/Akt transduces the signal for cell survival mainly through phosphorylation of target molecules by Akt. This results in inactivation of proapoptotic proteins and activation of transcription factors, which target antiapoptotic proteins. Under oxidative stress, this pathway is activated by oxidative inactivation of phosphatases [i.e., protein tyrosine phosphatases (PTPases) and PTEN], allowing constitutive activation of tyrosine kinase receptor and PI3K. However, direct oxidative modification of PI3K and Akt can result in their inactivation and compromise the survival signals. Furthermore, the PI3K/Akt pathway can also promote cellular production of ROS through activation of Rac and NADPH oxidase (NOX). *Site of redox regulation. Grey, Active forms of the proteins; TORC2, mTOR complex 2.

Text mining of the figure suggests these Homo sapiens genes: PTEN, PI3, PDK1, BAD
